MNXR116522: reaction in the MetaNetX namespace

Reaction: acetyl-CoA + 5 malonyl-CoA + 6 H(+) + O2 + 2 NADPH = 5 CO2 + 2 NADP(+) + 6 CoA + 6-(2,4-dihydroxy-6-methylphenyl)-4-hydroxypyran-2-one + 3 H2O
Mass and charge balanced.
Compounds:
- acetyl-CoA (MNXM1104266; chebi:57288), C23H34N7O17P3S, charge -4, SMILES CC(=O)SCCNC(=O)CCNC(=O)[C@H](O)C(C)(C)COP(=O)([O-])OP(=O)([O-])OC[C@H]1O[C@@H](N2C=NC3=C2N=CN=C3N)[C@H](O)[C@@H]1OP(=O)([O-])[O-]
- malonyl-CoA (MNXM1106093; chebi:57384), C24H33N7O19P3S, charge -5, SMILES CC(C)(COP(=O)([O-])OP(=O)([O-])OC[C@H]1O[C@@H](N2C=NC3=C2N=CN=C3N)[C@H](O)[C@@H]1OP(=O)([O-])[O-])[C@@H](O)C(=O)NCCC(=O)NCCSC(=O)CC(=O)[O-]
- H(+) (MNXM1; mnx:PROTON), H, charge 1, SMILES [H+]
- O2 (MNXM735438; chebi:15379), O2, charge 0, SMILES O=O
- NADPH (MNXM738702; chebi:57783), C21H26N7O17P3, charge -4, SMILES NC(=O)C1=CN([C@@H]2O[C@H](COP(=O)([O-])OP(=O)([O-])OC[C@H]3O[C@@H](N4C=NC5=C4N=CN=C5N)[C@H](OP(=O)([O-])[O-])[C@@H]3O)[C@@H](O)[C@H]2O)C=CC1
- CO2 (MNXM13; chebi:16526), CO2, charge 0, SMILES O=C=O
- NADP(+) (MNXM5; chebi:58349), C21H25N7O17P3, charge -3, SMILES NC(=O)C1=CC=C[N+]([C@@H]2O[C@H](COP(=O)([O-])OP(=O)([O-])OC[C@H]3O[C@@H](N4C=NC5=C4N=CN=C5N)[C@H](OP(=O)([O-])[O-])[C@@H]3O)[C@@H](O)[C@H]2O)=C1
- CoA (MNXM727276; chebi:57287), C21H32N7O16P3S, charge -4, SMILES CC(C)(COP(=O)([O-])OP(=O)([O-])OC[C@H]1O[C@@H](N2C=NC3=C2N=CN=C3N)[C@H](O)[C@@H]1OP(=O)([O-])[O-])[C@@H](O)C(=O)NCCC(=O)NCCS
- 6-(2,4-dihydroxy-6-methylphenyl)-4-hydroxypyran-2-one (MNXM8717; metacycM:CPD-11553), C12H9O5, charge -1, SMILES CC1=CC(O)=CC(O)=C1C1=CC([O-])=CC(=O)O1
- H2O (WATER; mnx:WATER), H2O, charge 0, SMILES [H]O[H]
EC numbers: 2.3.1

The same reaction in each source database:
- MetaCyc RXN-10794: acetyl-CoA + 5 malonyl-CoA + 2 NADPH + 6 H+ + dioxygen => 6-(2,4-dihydroxy-6-methylphenyl)-4-hydroxypyran-2-one + 5 CO2 + 6 coenzyme A + 3 H2O + 2 NADP+
- ModelSEED rxn42617: 2 NADPH + O2 + Acetyl-CoA + 7 H+ + 5 Malonyl-CoA = 3 H2O + 2 NADP + 6 CoA + 5 CO2 + hexaketide pyrone
